Organism: Homo sapiens
EC: 3.2.1.35

Reactions
reaction R07824 (experimental data)
reaction R07825 (experimental data)

Pathways
Glycosaminoglycan degradation (map00531)

Associated metabolites
Water; N-Acetylgalactosamine 4-sulphate

Gene Ontology
Biological process: cellular response to UV-B; response to virus; cellular response to interleukin-1; hyaluronan catabolic process; cartilage development; cellular response to tumor necrosis factor; response to antibiotic; inflammatory response; carbohydrate metabolic process
Cellular component: extracellular region; cytoplasmic vesicle; lysosome
Molecular function: hyalurononglucosaminidase activity; hyaluronoglucuronidase activity

Protein: Hyaluronidase-3 (gene HYAL3, UniProt O43820, HMDBP11790); also called Hyal-3, Hyaluronoglucosaminidase-3, Lung carcinoma protein 3, LuCa-3